Automatic matches of the figure's words to Drosophila melanogaster gene names (unchecked): RhoGEF2, Rho1, Pak, Rok

Caption: Rho1-mediated actomyosin contractility during egg chamber elongation and model for Pak's role. Pak functions to both promote and restrict MLC phosphorylation. (A) During early oogenesis Pak acts as a positive contributor to MLC phosphorylation, probably functioning as an MLCK. This function is inhibited by the MLC phosphatase Flw. (B) During later stages of oogenesis, Pak restricts MLC phosphorylation, counteracting the Rho1 actomyosin contractility pathway. Consistent with the literature on mammalian Pak, this could be occurring through negative regulation of an MLCK (1). Another possibility is that Pak negatively regulates Rok (2). Pak likely also controls the distribution of MLC phosphorylation by regulating RhoGEF2 localization (3).
Paper: Genetic Evidence for Antagonism Between Pak Protein Kinase and Rho1 Small GTPase Signaling in Regulation of the Actin Cytoskeleton During Drosophila Oogenesis. Stephanie Vlachos, et al. Genetics. 2011 Feb;187(2):501-512. PMC3030492, F7
Pathway figure: F igure  7.—
